# Lrat, lecithin-retinol acyltransferase (phosphatidylcholine-retinol-O-acyltransferase) (Mus musculus)

Lipid-related gene in the LIPID MAPS Proteome Database (LMP000248). Gene ID 79235. UniProt Q9JI60.

Synonyms: 1300010A18Rik; AI449251
Map Location: 3 E3 3
GO function: O-acyltransferase activity (IDA); phosphatidylcholine-retinol O-acyltransferase activity (IEA); retinoic acid binding (IEA); retinol binding (IEA)
GO process: 1,2-diacyl-sn-glycero-3-phosphocholine metabolic process (TAS); positive regulation of lipid transport (IGI); retinoic acid metabolic process (IEA); retinol metabolic process (IMP); vitamin A metabolic process (IDA)
GO component: multivesicular body (IEA); perinuclear region of cytoplasm (IEA); rough endoplasmic reticulum (IEA)
Domains: LRAT-like domain